Spry2 (MGI:MGI:1345138)
GO-CAM causal activity model. Organism: Mus musculus.

Annotated activities:
- Spry2 acts causally upstream of or within lung morphogenesis [PMID 11287183]
- Spry2 acts causally upstream of or within cellular response to leukemia inhibitory factor [PMID 20439489]
- Spry2 acts causally upstream of or within branching morphogenesis of an epithelial tube [PMID 10074434]
- Spry2 acts causally upstream of or within cell fate commitment (occurs in organ of Corti) [PMID 15809037]
- Spry2 acts causally upstream of or within negative regulation of ERK1 and ERK2 cascade [PMID 11585837, PMID 21764747]
- Spry2 acts causally upstream of or within inner ear morphogenesis [PMID 15809037]
- Spry2 acts causally upstream of or within lung development [PMID 10074434]
- Spry2 acts causally upstream of or within negative regulation of neurotrophin TRK receptor signaling pathway [PMID 11585837]
- Spry2 acts causally upstream of or within establishment of mitotic spindle orientation (occurs in left lung rudiment epithelium) [PMID 21764747]
- Spry2 acts causally upstream of or within negative regulation of fibroblast growth factor receptor signaling pathway [PMID 11585837, PMID 15809037]
- Spry2 acts causally upstream of or within establishment of mitotic spindle orientation (occurs in right lung rudiment epithelium) [PMID 21764747]
- Spry2 acts causally upstream of or within negative regulation of MAP kinase activity [PMID 16339969]
- Spry2 acts causally upstream of or within negative regulation of GTPase activity [PMID 11585837]
- Spry2 acts causally upstream of or within negative regulation of Ras protein signal transduction [PMID 11585837]
- Spry2 acts causally upstream of or within bud elongation involved in lung branching [PMID 21764747]
- Spry2 acts causally upstream of or within lung growth [PMID 11287183]
- Spry2 acts causally upstream of or within sensory perception of sound [PMID 15809037]
- Spry2 acts causally upstream of or within respiratory system development [PMID 11287183]
- Spry2 acts causally upstream of or within negative regulation of cell population proliferation [PMID 11585837]
- Spry2 has protein binding; input Spry4 [PMID 16339969]
- Spry2 has protein binding; input Spry1 [PMID 16339969]
- Spry2 has protein binding; input Spry2 [PMID 16339969]
- Spry2 has protein binding; input Grb2 [PMID 11585837]
- Spry2 has protein binding; input Spry3 [PMID 16339969]